Curated chemical-gene interactions, Comparative Toxicogenomics Database
Organism: Solea senegalensis

The compound affects the activity of protein:
- CAT, GPX1, GSR (PMID 19121837)

Compound: dodecylbenzenesulfonic acid (MeSH C001114)
